Multiple antibiotic resistance protein marA (marA, b1531, UniProt P0ACH5)

Organism: Escherichia coli K-12 MG1655
Specific function: May be a transcriptional activator of genes involved in the multiple antibiotic resistance (Mar) phenotype. It can also activate genes such as sodA, zwf and micF. May be a transcriptional activator of genes involved in the multiple antibiotic resistance (Mar) phenotype. It can also activate genes such as sodA, zwf and micF.

Pathways:
Cationic antimicrobial peptide (CAMP) resistance (eco01503)

Metabolites:
Salicylic acid

References:
PMID 9097039, PMID 9278503, PMID 8383113, PMID 8491710, PMID 16738553, PMID 9724717